Schematic overview of the multifunctional roles of c-FLIP in the TRAIL-triggered apoptosis pathway as well as activating various anti-apoptotic and cell survival signaling pathways
Targeting the Anti-Apoptotic Protein c-FLIP for Cancer Therapy. Ahmad R. Safa, et al. Cancers (Basel). 2011 Jun;3(2):1639-1671. PMC3281420, F1

Automatic matches of the figure's words to Homo sapiens gene names (unchecked): FADD, TRAF2, TRAF1
